Regulog: VEA_000881 - Vibrionales
Species: Vibrionales
Database: RegPrecise 3
Biological process: Metabolite transport
Regulator family: GntR/MocR
Regulator type: Transcription factor
Genomes: Vibrio vulnificus CMCP6 (1 genes); Vibrio parahaemolyticus RIMD 2210633 (1 genes); Photobacterium profundum SS9 (1 genes); Vibrio angustum S14 (1 genes); Vibrio salmonicida LFI1238 (1 genes); Vibrio splendidus LGP32 (1 genes); Vibrio harveyi ATCC BAA-1116 (1 genes)
Most common sites: ATCTGTACCCA-(13)-ATCTGTCACTT-(8)-CACTGTACCTA, ATCTGTACCCA-(13)-AACTGTCTCTT-(8)-TTCTGTACCCA, ATCTGTACCCA-(13)-AACTATCCCTT-(8)-TACTGTACCCA, ATCTGTACCCA-(13)-CTCTGTAACTT-(7)-ATCTGCACCAA, ATCTGTACCCA-(13)-AACTGTCTCTT-(8)-AGCTGTGCCTA, ATCTGTAACCA-(13)-ATCTGTATCTT-(8)-ATCTGTACCCA

Regulated gene orthologs, most conserved first:
- PF00892 (Permeases of the drug/metabolite transporter (DMT) superfamily): 7 of 7 genomes (VV21402, VPA0119, PBPRA2307, VAS14_15729, VSAL_II0946, VS_II1305, VIBHAR_06857)
